Organism: Homo sapiens

Subunits
Leukocyte surface antigen CD47 (CD47, UniProt Q08722). Has a role in both cell adhesion by acting as an adhesion receptor for THBS1 on platelets, and in the modulation of integrins. Plays an important role in memory formation and synaptic plasticity in the hippocampus (By similarity). Receptor for SIRPA, binding to which prevents maturation of immature dendritic cells and inhibits cytokine production by mature dendritic cells. Interaction with SIRPG mediates cell-cell adhesion, enhances superantigen-dependent T-cell-mediated proliferation and costimulates T-cell activation. May play a role in membrane transport and/or integrin dependent signal transduction. May prevent premature elimination of red blood cells. May be involved in membrane permeability changes induced following virus infection.
Integrin alpha-IIb (ITGA2B, UniProt P08514). Integrin alpha-IIb/beta-3 is a receptor for fibronectin, fibrinogen, plasminogen, prothrombin, thrombospondin and vitronectin. It recognizes the sequence R-G-D in a wide array of ligands. It recognizes the sequence H-H-L-G-G-G-A-K-Q-A-G-D-V in fibrinogen gamma chain. Following activation integrin alpha- IIb/beta-3 brings about platelet/platelet interaction through binding of soluble fibrinogen. This step leads to rapid platelet aggregation which physically plugs ruptured endothelial cell surface
Integrin beta-3 (ITGB3, UniProt P05106)
Focal adhesion kinase 1 (PTK2, UniProt Q05397), EC 2.7.10.2. Non-receptor protein-tyrosine kinase implicated in signaling pathways involved in cell motility, proliferation and apoptosis. Activated by tyrosine-phosphorylation in response to either integrin clustering induced by cell adhesion or antibody cross-linking, or via G-protein coupled receptor (GPCR) occupancy by ligands such as bombesin or lysophosphatidic acid, or via LDL receptor occupancy. Plays a potential role in oncogenic transformations resulting in increased kinase activity

Enzyme or complex: ITGA2b-ITGB3-CD47-FAK complex